CTP biosynthesis via de novo pathway in Buchnera aphidicola subsp. Acyrthosiphon pisum (strain 5A)

Class: Pyrimidine metabolism

Sub-pathway: CTP from UDP
Step 2 of 2: CTP synthase, gene pyrG (BUAP5A_409), UniProt B8D9J4, EC 6.3.4.2
  UTP + L-glutamine + ATP + H2O = CTP + L-glutamate + ADP + phosphate + 2 H(+) [RHEA:26426]
  L-glutamine + H2O = L-glutamate + NH4(+) [RHEA:15889]
  UTP + NH4(+) + ATP = CTP + ADP + phosphate + 2 H(+) [RHEA:16597]
  Regulation: Allosterically activated by GTP, when glutamine is the substrate; GTP has no effect on the reaction when ammonia is the substrate. The allosteric effector GTP functions by stabilizing the protein conformation that binds the tetrahedral intermediate(s) formed during glutamine hydrolysis. Inhibited by the product CTP, via allosteric rather than competitive inhibition.
  Function: Catalyzes the ATP-dependent amination of UTP to CTP with either L-glutamine or ammonia as the source of nitrogen. Regulates intracellular CTP levels through interactions with the four ribonucleotide triphosphates.
  Evidence for the pathway: by sequence model
